Hmgcs2 (MGI:MGI:101939)
Organism: Mus musculus
Type: Gene Ontology causal activity model

Other statements:
- Hmgcs2 (located in mitochondrial inner membrane) [high throughput direct assay: PMID 12865426]
- Hmgcs2 (located in mitochondrion (part of brain)) [high throughput direct assay: PMID 14651853]
- Hmgcs2 (located in mitochondrion (part of heart)) [high throughput direct assay: PMID 14651853]
- Hmgcs2 (located in mitochondrion (part of liver)) [high throughput direct assay: PMID 14651853]
- Hmgcs2 (located in mitochondrion (part of metanephros)) [high throughput direct assay: PMID 14651853]
- Hmgcs2 (located in mitochondrion) [direct assay: PMID 26767982]